Category: Ubiquitin-activating E1
Organism: Homo sapiens
Source: UniProt family, family

Members (8):
NAE1, SAE1, UBA1, UBA2, UBA3, UBA5, UBA6, UBA7